MNXR132850: cytokinin dehydrogenase

Reaction: Reduced acceptor (MNXM1102420) + 3-methyl-2-butenal (MNXM1359) + AMP (MNXM728294) = Isopentenyladenine riboside monophosphate (MNXM168030) + ubiquinone-0 (MNXM7858) + H2O (WATER)
Not balanced or not checked.
EC numbers: 1.5.99.12 (cytokinin dehydrogenase)

The same reaction in each source database:
- SABIO-RK 6652: H2O + 2,3-Dimethoxy-5-methyl-1,4-benzoquinone + Isopentenyladenine riboside monophosphate = AMP + Reduced acceptor + 3-Methylbut-2-enal
